RUFY1
Type: protein
Organism: Homo sapiens
Identifier: Q96T51
Protein name: RUN and FYVE domain-containing protein 1

Curated causal relations that act on it:
RAB4A (Ras-related protein Rab-4A) up-regulates the activity of RUFY1 by binding.
  Evidence (PMID 20534812; Homo sapiens): Here, we have demonstrated that Rab14 interacts with RUFY1, previously identified as a Rab4 effector, and is required for RUFY1 recruitment onto endosomes and efficient recycling of Tfn. We also found that enlargement of early endosomes mediated by RUFY1 requires its interaction with Rab4

BMX (Cytoplasmic tyrosine-protein kinase BMX) up-regulates the activity of RUFY1 by phosphorylation at Tyr400 (RQGLDEMySDVWKQL), Tyr389 (TKVELETyKQTRQGL).
  Evidence (PMID 11877430; Chlorocebus aethiops): Etk interacts with RUFY1 through its SH3 and SH2 domains. RUFY1 is tyrosine-phosphorylated and appears to be a substrate of Etk. Phosphorylation of the two tyrosine residues, Tyr-281 and Tyr-292, located in the linker region of the two coiled-coil domains by Etk seems to be critical for RUFY1 targeting to the endosomes.

RAB14 (Ras-related protein Rab-14) up-regulates the activity of RUFY1 by relocalization.
  Evidence (PMID 20534812; Homo sapiens, HeLa cell): Here, we have demonstrated that Rab14 interacts with RUFY1, previously identified as a Rab4 effector, and is required for RUFY1 recruitment onto endosomes and efficient recycling of Tfn.